MIA2
Organism: Homo sapiens

Complexes listed under this subunit:
1. TANGO1L-cTAGE5-SEC12 complex: O15320, MIA3, PREB [CORUM; PMID 27413011]